Flavone and flavonol biosynthesis (SABIO-RK pathway)

1. 3'-Phosphoadenylyl sulfate + Quercetin <-> Adenosine 3',5'-bisphosphate + Quercetin 3-sulfate
   flavonol 3-sulfotransferase (EC 2.8.2.25): Flaveria chloraefolia P52836
2. 3'-Phosphoadenylyl sulfate + Quercetin 3,4'-bissulfate <-> Adenosine 3',5'-bisphosphate + Quercetin 3,4',7-trissulfate
3. 3'-Phosphoadenylyl sulfate + Quercetin 3,3'-bissulfate <-> Adenosine 3',5'-bisphosphate + Quercetin 3,3',7-trissulfate
4. 3'-Phosphoadenylyl sulfate + Quercetin 3-sulfate <-> Adenosine 3',5'-bisphosphate + Quercetin 3,3'-bissulfate
5. 3'-Phosphoadenylyl sulfate + Quercetin 3-sulfate <-> Adenosine 3',5'-bisphosphate + Quercetin 3,4'-bissulfate
6. UDPglucose + Apigenin <-> UDP + 7-O-beta-D-Glucosyl-5,7,4'-trihydroxyflavone
7. H+ + NADPH + O2 + Apigenin <-> H2O + NADP+ + Luteolin
8. Apigenin <-> Apigenin-6-C-glucoside
9. UDP-D-glucose + Apigenin <-> UDP + 7-O-beta-D-Glucosyl-5,7,4'-trihydroxyflavone
   Hexosyltransferases (EC 2.4.1): Medicago truncatula UGT78G1 (A6XNC6)
10. S-Adenosyl-L-methionine + Apigenin <-> S-Adenosyl-L-homocysteine + Acacetin
   kaempferol 4'-O-methyltransferase (EC 2.1.1.155): Dianthus caryophyllus
11. Apigenin <-> Vitexin
12. UDPglucose + Kaempferol 3-O-glucoside <-> UDP + Kaempferol 3-O-beta-D-glucosyl-(1->2)-beta-D-glucoside
13. UDPglucose + Quercetin <-> UDP + Quercetin 3-O-glucoside
14. UDPglucose + Kaempferol <-> UDP + Kaempferol 3-O-glucoside
15. UDPglucose + Quercetin 3-O-beta-D-glucosyl-(1->2)-beta-D-glucoside <-> UDP + 3-O-beta-D-glucosyl-(1->2)-beta-D-glucosyl-(1->2)-beta-D-glucoside
16. UDPglucose + Kaempferol 3-O-beta-D-glucosyl-(1->2)-beta-D-glucoside <-> UDP + Kaempferol 3-O-beta-D-glucosyl-(1->2)-beta-D-glucosyl-(1->2)-beta-D-glucoside
17. UDPglucose + Apigenin-6-C-glucoside <-> UDP + Isovitexin 2''-O-beta-D-glucoside
18. UDPglucose + Vitexin <-> UDP + Vitexin 2''-O-beta-D-glucoside
19. UDPglucose + Luteolin <-> UDP + Luteolin 7-O-beta-D-glucoside
20. UDPglucose + Quercetin 3-O-glucoside <-> UDP + Quercetin 3-O-beta-D-glucosyl-(1->2)-beta-D-glucoside
21. Malonyl-CoA + 7-O-(beta-D-Apiofuranosyl-1,2-beta-D-glucosyl)-5,7,4'-trihydroxyflavone <-> Coenzyme A + Malonylapiin
22. Malonyl-CoA + Quercetin 3-O-glucoside <-> Coenzyme A + Quercetin 3-O-(6-O-malonyl-beta-D-glucoside)
23. S-Adenosyl-L-methionine + Laricitrin <-> S-Adenosyl-L-homocysteine + Syringetin
24. S-Adenosyl-L-methionine + Vitexin 2''-O-beta-L-rhamnoside <-> S-Adenosyl-L-homocysteine + 7-O-Methylvitexin 2''-O-beta-L-rhamnoside
   vitexin 2''-O-rhamnoside 7-O-methyltransferase (EC 2.1.1.153): Avena sativa
   inhibitors (-): 7-O-Methylvitexin; Vitexin
25. S-Adenosyl-L-methionine + Luteolin <-> S-Adenosyl-L-homocysteine + 5,7,4'-Trihydroxy-3'-methoxyflavone
   tricin synthase (EC 2.1.1.175): Oryza sativa ROMT-17 (Q7F8T6), ROMT-15 (Q9XGP7)
26. S-Adenosyl-L-methionine + Kaempferol <-> S-Adenosyl-L-homocysteine + Kaempferide
   kaempferol 4'-O-methyltransferase (EC 2.1.1.155): Dianthus caryophyllus
27. S-Adenosyl-L-methionine + 3',4',5,7-Tetrahydroxy-3-methoxyflavone <-> S-Adenosyl-L-homocysteine + 3',4',5-Trihydroxy-3,7-dimethoxyflavone
28. S-Adenosyl-L-methionine + Myricetin <-> S-Adenosyl-L-homocysteine + Laricitrin
   flavonoid 3',5'-methyltransferase (EC 2.1.1.267): Vitis vinifera FAOMT (C7AE94)
   quercetin 3-O-methyltransferase (EC 2.1.1.76): Serratula tinctoria
   tricetin 3',4',5'-O-trimethyltransferase (EC 2.1.1.169): Triticum aestivum OMT2 (Q38J50)
   tricin synthase (EC 2.1.1.175): Oryza sativa ROMT-17 (Q7F8T6), ROMT-15 (Q9XGP7)
29. S-Adenosyl-L-methionine + Quercetin <-> S-Adenosyl-L-homocysteine + 3',4',5,7-Tetrahydroxy-3-methoxyflavone
   quercetin 3-O-methyltransferase (EC 2.1.1.76): Serratula tinctoria
30. S-Adenosyl-L-methionine + 3',4',5-Trihydroxy-3,7-dimethoxyflavone <-> S-Adenosyl-L-homocysteine + 3',5-Dihydroxy-3,4',7-trimethoxyflavone
31. UDPglucuronate + Luteolin 7-O-[beta-D-glucuronosyl-(1->2)-beta-D-glucuronide] <-> UDP + Luteolin 7-O-[beta-D-glucuronosyl-(1->2)-beta-D-glucuronide]-4'-O-beta-D-glucuronide
32. UDPglucuronate + Luteolin 7-O-glucuronide <-> UDP + Luteolin 7-O-beta-D-diglucuronide
33. UDPglucuronate + Luteolin 7-O-glucuronide <-> UDP + Luteolin 7-O-[beta-D-glucuronosyl-(1->2)-beta-D-glucuronide]
34. UDPglucuronate + Luteolin 7-O-beta-D-diglucuronide <-> UDP + Luteolin 7-O-[beta-D-glucuronosyl-(1->2)-beta-D-glucuronide]-4'-O-beta-D-glucuronide
35. UDPglucuronate + Luteolin <-> UDP + Luteolin 7-O-glucuronide
36. UDP-D-glucose + Luteolin <-> UDP + Luteolin 7-O-beta-D-glucoside
37. UDP-D-glucose + Kaempferol 3-O-beta-D-glucosyl-(1->2)-beta-D-glucoside <-> UDP + Kaempferol 3-O-beta-D-glucosyl-(1->2)-beta-D-glucosyl-(1->2)-beta-D-glucoside
38. UDP-D-glucose + Quercetin 3-O-beta-D-glucosyl-(1->2)-beta-D-glucoside <-> UDP + 3-O-beta-D-glucosyl-(1->2)-beta-D-glucosyl-(1->2)-beta-D-glucoside
39. UDP-D-glucose + Vitexin <-> UDP + Vitexin 2''-O-beta-D-glucoside
40. UDP-D-glucose + Kaempferol <-> UDP + Kaempferol 3-O-glucoside
   Hexosyltransferases (EC 2.4.1): Medicago truncatula UGT78G1 (A6XNC6)
41. UDP-D-glucose + Quercetin <-> UDP + Quercetin 3-O-glucoside
   Hexosyltransferases (EC 2.4.1): Medicago truncatula UGT78G1 (A6XNC6)
42. UDP-D-glucose + Kaempferol 3-O-glucoside <-> UDP + Kaempferol 3-O-beta-D-glucosyl-(1->2)-beta-D-glucoside
43. UDP-D-glucose + Apigenin-6-C-glucoside <-> UDP + Isovitexin 2''-O-beta-D-glucoside
44. UDP-D-glucose + Quercetin 3-O-glucoside <-> UDP + Quercetin 3-O-beta-D-glucosyl-(1->2)-beta-D-glucoside
45. H+ + NADPH + O2 + Kaempferol <-> H2O + NADP+ + Quercetin
46. UDPgalactose + Kaempferol <-> UDP + Kaempferol 3-O-beta-D-galactoside
47. UDP-D-galactose + Kaempferol <-> UDP + Kaempferol 3-O-beta-D-galactoside
   kaempferol 3-O-galactosyltransferase (EC 2.4.1.234): Petunia hybrida Q9SBQ8
48. 2 H+ + 2 NADPH + 2 O2 + Kaempferol <-> 2 H2O + 2 NADP+ + Myricetin
49. UDP-D-xylose + Quercetin 3-O-glucoside <-> UDP + Quercetin 3-O-[beta-D-xylosyl-(1->2)-beta-D-glucoside]
50. UDP-D-xylose + Rutin <-> UDP + Quercetin 3-(2G-xylosylrutinoside)
51. UDPxylose + Quercetin 3-O-glucoside <-> UDP + Quercetin 3-O-[beta-D-xylosyl-(1->2)-beta-D-glucoside]
52. UDPxylose + Rutin <-> UDP + Quercetin 3-(2G-xylosylrutinoside)
53. UDP-L-rhamnose + Luteolin 7-O-beta-D-glucoside <-> UDP + Luteolin 7-O-neohesperidoside
54. UDP-L-rhamnose + Quercetin 3-O-glucoside <-> UDP + Rutin
55. Vitexin <-> Vitexin 2''-O-beta-L-rhamnoside